Pathway figure: BA synthesis and transport pathway
Paper: Erratum. Clin Liver Dis (Hoboken). 2021 Feb;17(2):95-95. PMC7916426, F1
Candidate Homo sapiens genes, from OCR of the figure and alias matching: PC, FGFR4, CYP7A1, TJP2, OATP1, FGF19, ATP8B1

Caption: BA synthesis and transport pathway. BAs are taken up by NTCP, OST‐α, and OST‐β on the hepatocyte basolateral membrane, as well as synthesized from cholesterol by CYP7A1, followed by transport into canaliculi by the BSEP. Other constituents of bile include phosphatidylcholine, transported by canalicular MDR3, and phosphatidylserine, shuttled by canalicular ATP8B1. The TJP2 maintains the canalicular membrane and inhibits the reflux of BA back into the hepatocyte. The master regulator of BA metabolism is FXR, which is induced by BA and activates SHP, leading to inhibition of both NTCP transport of BA into the hepatocyte and CYP7A1‐induced synthesis of BA, and stimulates BSEP export of BA. The protein defects associated with the various PFIC types are highlighted with a black outline. (Not shown is MYO5B, which interacts with RAB11A, altering the targeting of BSEP to the canalicular membrane.) Approximately 95% of Bas are taken up by the ASBT on the ileal enterocyte and enter the portal circulation through enterocyte transporters OST‐α, OST‐β, and MRP3, resulting in enterohepatic recirculation of BAs. BAs also induce enterocyte FXR, leading to FGF19/FGFR4 activation with downstream inhibition of CYP7A1‐induced BA synthesis. Adapted with permission from Nature Reviews Gastroenterology & Hepatology.1 Copyright 2019, Springer Nature Publishing AG. Abbreviation: PS, phosphatidylserine.
